MNXR154043: 4 (Phosphooxy pentanoyl CoA mutase

Reaction: 2 Pentenoyl CoA (MNXM1091728) = 3 Pentenoyl CoA (MNXM1091936)
Not balanced or not checked.
Compounds:
- 2 Pentenoyl CoA (MNXM1091728; biggM:2ptcoa)
- 3 Pentenoyl CoA (MNXM1091936; biggM:3ptcoa)

The same reaction in each source database:
- BiGG 4POPCOAM2 (4 (Phosphooxy pentanoyl CoA mutase): 2 Pentenoyl CoA = 3 Pentenoyl CoA
